Reaction: H(+) [side 1] + ADP [side 1] + 12S-HHT [side 2] + phosphate [side 1] = ATP [side 1] + 12S-HHT [side 1] + H2O [side 1]
Mass and charge balanced. Transport between compartments.
Compounds:
- H(+) (MNXM1; mnx:PROTON), H, charge 1, SMILES [H+]
- ADP (MNXM40333; chebi:456216), C10H12N5O10P2, charge -3, SMILES NC1=NC=NC2=C1N=CN2[C@@H]1O[C@H](COP(=O)([O-])OP(=O)([O-])[O-])[C@@H](O)[C@H]1O
- 12S-HHT (MNXM728292; biggM:CE1243), C17H26O3, charge 0, SMILES CCCCC=C(O)/C=C/C=C/C/C=C\CCCC(=O)O
- phosphate (MNXM9; chebi:43474), HO4P, charge -2, SMILES [H]OP(=O)([O-])[O-]
- ATP (MNXM3; chebi:30616), C10H12N5O13P3, charge -4, SMILES NC1=NC=NC2=C1N=CN2[C@@H]1O[C@H](COP(=O)([O-])OP(=O)([O-])OP(=O)([O-])[O-])[C@@H](O)[C@H]1O
- H2O (WATER; mnx:WATER), H2O, charge 0, SMILES [H]O[H]

The same reaction in each source database:
- BiGG: ADP C10H12N5O10P2 [cytosol] + H+ [cytosol] + Phosphate [cytosol] + 12S-HHT [extracellular] = ATP C10H12N5O13P3 [cytosol] + H2O H2O [cytosol] + 12S-HHT [cytosol]

Names: Transport of 12S-HHT, FATP

Source identifiers: BiGG CE1243ATP
MetaNetX MNXR155132
